Organism: Candida albicans SC5314
Source: YEASTRACT+
Targets: 2 genes: 0 with DNA binding evidence, 2 with expression evidence, 0 with both
Sign: positive means that the factor raises the gene's expression

Northern blot - wt vs TF mutant (indirect evidence; PMID 11073971). Strain SC5314. Condition: Lee's medium. Genes positively regulated (2):
ECE1, HWP1

Northern blot - wt vs TF mutant (indirect evidence; PMID 11073971). Strain SC5314. Condition: YPD-serum medium. Genes positively regulated (2):
ECE1, HWP1

Regulon: CRK1 regulon
Systematic name: C2_04930C_A
Product: cyclin-dependent serine/threonine protein kinase
